# Av/b8 integrin
Type: complex
Organism: Homo sapiens
Identifier: SIGNOR-C185
Members: ITGAV, ITGB8

Targets:
1. Av/b8 integrin (complex) up-regulates Cell_adhesion (phenotype) (indirect). PMID 25388208
2. Av/b8 integrin (complex) up-regulates the activity of PTK2 (indirect). PMID 15688067
3. Av/b8 integrin (complex) up-regulates the activity of TGFB1 by binding. PMID 21900405